A drug

[Properties]
Formula: C17H14BrN3O2S
Exact mass: 402.9990
Mol weight: 404.28

[Efficacy]
Gout suppressant, Uricosuric, Urate transporter inhibitor, Organic anion transporter inhibitor

[Diseases]
Gout

[Targets]
SLC22A12 (URAT1)
SLC22A11 (OAT4)

[Metabolism]
Enzyme: CYP2C9

[Class]
Musculo-skeletal system agent
DG02042  Uricosurics
DG03334  Urate transporter inhibitor
Metabolizing enzyme substrate
DG01642  CYP2C9 substrate

Name of this drug: Lesinurad (USAN/INN)
KEGG drug D09921
Also called: Zurampic (TN)

[Classification]
Anatomical Therapeutic Chemical (ATC) classification > M MUSCULO-SKELETAL SYSTEM > M04 ANTIGOUT PREPARATIONS > M04A ANTIGOUT PREPARATIONS > M04AB Preparations increasing uric acid excretion > M04AB05 Lesinurad
Drug groups > Musculo-skeletal system agent > DG02042  Uricosurics > DG01388  Lesinurad
Drug groups > Musculo-skeletal system agent > DG03334  Urate transporter inhibitor > DG01388  Lesinurad
Drug groups > Metabolizing enzyme substrate > DG01642  CYP2C9 substrate > DG01388  Lesinurad
Target-based classification of drugs > Transporters > Solute carrier family > SLC22 > SLC22A11 (OAT4)
Target-based classification of drugs > Transporters > Solute carrier family > SLC22 > SLC22A12 (URAT1)
New drug approvals in the USA [br08319.html] > New molecular entities and new therapeutic biological products
New drug approvals in Europe [br08329.html] > European public assessment reports (EPAR) authorised medicine
New drug approvals in the USA, Europe and Japan [br08328.html] > Approval dates by FDA, EMA and PMDA
Drug metabolizing enzymes and transporters [br08309.html] > Drug metabolizing enzymes
Pharmacogenomic biomarkers [br08341.html] > Polymorphisms and mutations affecting drug response

[Comment]
Treatment of hyperuricemia associated with gout
ATC code: M04AB05
Chemical structure group: DG01388

[Cross-references]
CAS: 878672-00-5
PubChem: 135626658
LigandBox: D09921
